Reaction: S-ethyl-L-cysteine (MNXM11532) + O2 (MNXM735438) + H2O (WATER) = ethiin (MNXM727031) + H2O2 (MNXM732620)
Mass and charge balanced.

The same reaction in each source database:
- MetaCyc: S-ethyl-L-cysteine + dioxygen + H2O => ethiin + hydrogen peroxide
- ModelSEED: H2O + O2 + 3-(Ethylthio)alanine = H2O2 + 3-(ethylsulfinyl)-L-alanine

Names: RXN-8915.c
EC numbers: 1.8.3
Source identifiers: MetaCyc RXN-8915, ModelSEED rxn25229
MetaNetX MNXR122546
